Glutathione
Oreochromis niloticus, Comparative Toxicogenomics Database, MeSH D005978

Effects on cell and tissue processes:
- beta-Glucans inhibits the reaction [[cupric chloride results in increased glutathione metabolic process] which results in increased oxidation of Glutathione], in B-Lymphocytes, Phagocytes (PMID 35182770)
- [Chlorpyrifos results in increased glutathione metabolic process] which results in increased abundance of Glutathione, in Gills (PMID 29433082)
- [cupric chloride results in increased glutathione metabolic process] which results in increased oxidation of Glutathione, in B-Lymphocytes, Phagocytes (PMID 35182770)
- [cupric oxide results in increased glutathione metabolic process] which results in increased oxidation of Glutathione, in B-Lymphocytes, Phagocytes (PMID 35182770)
